A compound

[Properties]
- Formula: C42H72O16
- Exact mass: 832.4820
- Mol weight: 833.01
- Sequence: 0 2mk  1 Mtk  2 Mtn  3 Mte  4 Mtk  5 Mtk  6 Mtn
- Type: PK
- Organism: Streptomyces rochei (Streptomyces parvullus)
- Gene: 0-2 lkmAI [UP:Q83X69]; 3-4 lkmAII [UP:Q83X70]; 5-6 lkmAIII [UP:Q83X71]

This compound is Lankamycin.
KEGG compound C15679

[Cross-references]
- CAS: 30042-37-6
- PubChem: 47205005
- ChEBI: 80017
- KNApSAcK: C00018774
- NIKKAJI: J17.682F
